IP3-Mediated Ca2+ Release (CellML model)

Publication: PMID 1329108

Ca2+ is a ubiquitous intracellular secondary messenger, and evidence from several different cell types suggests that an important mode of signalling is through oscillations rather than the maintenance of a steady state level. The oscillatory behaviour of inositol 1,4,5-triphosphate (IP3)-mediated Ca2+ release has been modelled by Gary W. De Young and Joel Keizer. Their 1992 paper is referenced fully below.
A single-pool inositol 1,4,5-triphosphate-receptor-based model for agonist-stimulated oscillations in Ca2+ concentration, Gary W. De Young and Joel Keizer, 1992, Proc. Natl. Acad. Sci. USA , 89, 9895-9899. (A PDF of the article is available to subscribers on the PNAS website.) PubMed ID: 1329108
Several mechanisms have been proposed to explain oscillations of intracellular Ca2+ concentration in cells. In this study, De Young and Keizer investigate the idea that a biphasic response of the IP3 receptor/channel to cytosolic Ca2+ may alone be sufficient to induce Ca2+ oscillations.
They constructed a simplified model of the IP3 receptor/channel by assuming that three equivalent and independent subunits are involved in Ca2+ conduction. Each subunit has three binding sites: one for IP3, one for Ca2+ activation, and one for Ca2+ inactivation. Thus each subunit may exist in eight states with transitions governed by second-order (association) and first-order (dissociation) rate constants (see below). All three subunits must be in the state S110 (one IP3 and one activating Ca2+ bound) for the channel to be open and conducting.
The raw CellML description of the IP3-mediated Ca2+ release model can be downloaded in various formats as described in .

Component Ca_i
  values: v1 = 6 first order rate constant, v2 = 0.11 first order rate constant, v3 = 0.9 second order rate constant, k3 = 0.1 micromolar
  d(Ca_i)/dtime = J1 - J2
  J1 = c1 * (v1 * P_open + v2) * (Ca_ER - Ca_i)
  J2 = v3 * Ca_i^2 / (Ca_i^2 + k3^2)
Component Ca_ER
  values: c0 = 2 micromolar
  Ca_ER = (c0 - Ca_i) / c1
Component IP3
  values: k4 = 1.1 micromolar, alpha = 0.5, Ir = 1 flux, v4 = 1.2 first order rate constant
  d(IP3)/dtime = v4 * (Ca_i + (1 - alpha) * k4) / (Ca_i + k4) - Ir * IP3
Component IP3_receptor
  S_000 = -a5 * S_000 * Ca_i + b5 * S_010 + -a1 * S_000 * IP3 + b1 * S_100 + -a4 * S_000 * Ca_i + b4 * S_001
  S_001 = -a5 * S_001 * Ca_i + b5 * S_011 + -a3 * S_001 * IP3 + b3 * S_101 + -b4 * S_001 + a4 * S_000 * Ca_i
  S_100 = -a5 * S_100 * Ca_i + b5 * S_110 + -b1 * S_100 + a1 * S_000 * IP3 + -a2 * S_100 * Ca_i + b2 * S_101
  S_101 = -a5 * S_101 * Ca_i + b5 * S_111 + -b3 * S_101 + a3 * S_001 * IP3 + -b2 * S_101 + a2 * S_100 * Ca_i
  S_010 = -b5 * S_010 + a5 * S_000 * Ca_i + -a1 * S_000 * IP3 + b1 * S_100 + -a4 * S_000 * Ca_i + b4 * S_001
  S_011 = -b5 * S_011 + a5 * S_001 * Ca_i + -a3 * S_001 * IP3 + b3 * S_101 + -b4 * S_001 + a4 * S_000 * Ca_i
  S_110 = -b5 * S_110 + a5 * S_100 * Ca_i + -b1 * S_100 + a1 * S_000 * IP3 + -a2 * S_100 * Ca_i + b2 * S_101
  S_111 = -b5 * S_111 + a5 * S_101 * Ca_i + -b3 * S_101 + a3 * S_001 * IP3 + -b2 * S_101 + a2 * S_100 * Ca_i
Component receptor_dissociation_constants
  values: d1 = 0.13 micromolar, d2 = 1.049 micromolar, d3 = 943.4 nanomolar, d5 = 82.34 nanomolar, IP3_cold = 15 nanomolar
  d1 = K_d1 - IP3_cold
  d2 = b2 / a2
  d3 = (K_d2 - IP3_cold) * (1 + d2) - d1 * d2
  d4 = d1 * d2 / d3
  d5 = b5 / a5
Component probability_of_an_open_IP3_receptor_channel
  P_open = (Ca_i * IP3 * d2 / ((Ca_i * IP3 + IP3 * d2 + d1 * d2 + Ca_i * d3) * (Ca_i + d5)))^3
Component x_000
  d(x_000)/dtime = -V1 - V3
Component x_001
  d(x_001)/dtime = V1 - V4
Component x_010
  d(x_010)/dtime = V3 - V2
Component x_011
  x_011 = 1 - (x_000 + x_001 + x_010)
Component fluxes
  V1 = a4 * (Ca_i * x_000 - d4 * x_001)
  V2 = a4 * (Ca_i * x_010 - d4 * x_011)
  V3 = a5 * (Ca_i * x_000 - d5 * x_010)
  V4 = a5 * (Ca_i * x_001 - d5 * x_011)
Component constants
  values: a1 = 400 second order rate constant, a2 = 0.2 second order rate constant, a3 = 400 second order rate constant, a4 = 0.2 second order rate constant, a5 = 20 second order rate constant, c1 = 0.185
  b1 = d1 * a1
  b3 = d3 * a3
  b4 = d4 * a4